FPR2: pathway-derived functional interactions
Reactome functional interaction network. Organism: Homo sapiens.

FPR2 is acted on by [catalysis, shared input] CYSLTR1, CYSLTR2.
FPR2 is functionally linked, without direction, to [same complex, shared input] ANXA1, APP, CCL23, GNA11, GNA14, GNA15, GNAI1, GNAI2, GNAI3, GNAQ, GNAT3, GNB1, GNG2, MT-RNR2, PLAUR, SAA1.
FPR2 is inhibited by (-) [inhibition] GPSM1, GPSM3.